Pathway figure: Jak-STAT signaling pathway
Paper: Behavioral assessment and gene expression changes in a mouse model with dysfunctional STAT1 signaling. Luca Büschgens, et al. Cell Commun Signal. 2025;23(NA). PMC12210716, F1
Automatic matches of the figure's words to Homo sapiens gene names (unchecked): IFNAR1, IFNAR2, IFNGR2, IFNGR1, JAK1, TYK2, STAT2, STAT1, JAK2, IRF9

Caption: Overview of the Jak-STAT signaling pathway. Upon binding of cytokines and growth factors, receptor dimerization leads to JAK recruitment, subsequent tyrosine phosphorylation and STAT docking site formation. Following tyrosine phosphorylation, STATs separate from the receptor and form homo- or heterodimers prior to entering the nucleus and activating transcription of target genes. IFNAR – Interferon-α receptor; IFNGR – Interferon-γ receptor; JAK – Janus kinase; GAS – Gamma interferon activation site; ISRE – interferon-α stimulated response element; ISG – Interferon-stimulated gene. Created in BioRender. Büschgens, L. (2025) https://BioRender.com/ylfsaz1
